Candidate Homo sapiens genes, from OCR of the figure and alias matching: FGFR1, TRPC1, OTX2, TRPC3, TRPC6, TRPC5
Candidate Mus musculus genes, from OCR of the figure and alias matching: Fgfr1, Trpc1, Otx2, Trpc3, Trpc6, Trpc5

Caption: TRPCs function in stem cells. TRPC1-induced Ca2+ influx activates the FGF/FGFR1 signaling pathway or OTX2 to promote proliferation or differentiation of NSCs. TRPC3 triggers Ca2+ influx in mitochondria, which promotes the stabilization of differentiation processes of ESCs to NSCs. High expression of TRPC5 in A2B5+ NPCs with increased store-operated Ca2+ entry promotes cell differentiation. Further, the dynamic distribution of TRPC6 can control the magnitude of store-operated Ca2+ entry via changes in membrane potential to regulate the cell cycle of BMSCs.
Paper: New Insights into TRP Ion Channels in Stem Cells. Jing Guo, et al. Int J Mol Sci. 2022 Jul;23(14):7766. PMC9318110, F1
Pathway figure: New Insights into TRP Ion Channels in Stem Cells
